N3-oct-2-enoyl-N3-hydroxy-1,3-diaminopropane (cpd33761) in ModelSEED biochemistry

formula C11H23N2O2, charge 1, mass 215.315; SMILES CCCCC/C=C/C(=O)N(O)CCC[NH3+]; InChIKey QPZGICDINGPRPW-SOFGYWHQSA-O

MetaCyc CPD-21027

Formed in:
- (2E)-Octenoyl-CoA + N4-hydroxy-1-aminopropane <=> CoA + N3-oct-2-enoyl-N3-hydroxy-1,3-diaminopropane (rxn46661)
Consumed in:
- ATP + Citrate + N3-oct-2-enoyl-N3-hydroxy-1,3-diaminopropane <=> PPi + AMP + H+ + N1-citryl-N3-oct-2-enoyl-N3-hydroxy-1,3-diaminopropane (rxn40655, EC 6.3.2.-)
- ATP + N1-citryl-N3-oct-2-enoyl-N3-hydroxy-1,3-diaminopropane + N3-oct-2-enoyl-N3-hydroxy-1,3-diaminopropane <=> PPi + AMP + H+ + acinetoferrin (rxn42600)